Relations of Homo sapiens CPT2 in Comparative Toxicogenomics Database, through Pathway Commons
Gene-to-gene relations here were derived automatically, often by joining two papers through a shared chemical. They need not mean that one gene acts on the other.

CPT2 catalyses a step that precedes the step catalysed by F2 [PMID 2030746, 35288162]; GJA1 [PMID 17687502]; INS; OAS1 [PMID 15732009]; PANX1 [PMID 19213873].
CPT2 controls production of ATP.
CPT2 has its expression controlled by FGF2 [PMID 37664457]; TGFB1 [PMID 30165855].
CPT2 is affected by (S)-colchicine [PMID 24211769]; 1,4-benzoquinone [PMID 32478940]; 17beta-estradiol [PMID 20106945, 30165855]; 2,4,6-tribromophenol [PMID 31675489]; 2,4-dibromophenyl 2,4,6-tribromophenyl ether [PMID 31675489]; 3,3',5,5'-tetrabromobisphenol A [PMID 31675489]; Bisphenol B [PMID 34186270]; CGP 52608 [PMID 28238834]; Delta(9)-tetrahydrocannabinol [PMID 29691375]; GW 4064 [PMID 30611723]; GW 7647 [PMID 30611723]; Gold [PMID 28433809]; Lactic Acid [PMID 30851411]; Muraglitazar [PMID 24534255]; Niacin [PMID 19131065]; Nicotinic acid [PMID 19131065]; Rosiglitazone [PMID 24534255]; Tesaglitazar [PMID 24534255]; Tris(2,3-dibromopropyl) phosphate [PMID 30966736]; Tris(2-ethylhexyl) phosphate [PMID 30966736]; adenine [PMID 24211769]; all-trans-retinoic acid [PMID 33167477]; atrazine [PMID 22378314]; benzo[a]pyrene [PMID 27901495, 32717239]; bezafibrate [PMID 16707586, 21816645, 24534255].
CPT2 is affected by bisphenol A [PMID 31675489, 34186270, 37567409]; bisphenol F [PMID 34186270]; carbamazepine [PMID 25979313]; cisplatin [PMID 24211769, 27392435]; copper(II) sulfate [PMID 19549813]; cyclosporin A [PMID 20106945, 25562108]; doxorubicin [PMID 19915844, 26873546, 29803840]; ethanol [PMID 29432896]; ethyl methanesulfonate [PMID 24211769]; etoposide [PMID 24211769]; fenofibrate [PMID 16595124, 16707586, 19395589, 24534255, 25572481, 27665778 and 1 more]; formaldehyde [PMID 23649840]; hydroxyurea [PMID 24211769]; isotretinoin [PMID 20436886]; ivermectin [PMID 32959892]; lead(0) [PMID 28903495]; leflunomide [PMID 28988120, 29427785]; methyl methanesulfonate [PMID 23649840, 24211769]; mitomycin C [PMID 24211769]; obeticholic acid [PMID 27939613]; oleic acid [PMID 24534255, 30611723]; orlistat [PMID 30667213]; paclitaxel [PMID 30667213]; paracetamol [PMID 17585979, 21420995, 29067470]; perfluorooctane-1-sulfonic acid [PMID 19429403, 36864359].
CPT2 is affected by perfluorooctanoic acid [PMID 16221955, 18467677, 19162173, 20936131, 23626681, 23978341 and 6 more]; phenobarbital [PMID 19159669]; pirinixic acid [PMID 15375163, 16707586, 16940010, 17426115, 17950772, 18301758 and 9 more]; poly(ethylene imine) [PMID 28433809]; quercetin [PMID 21632981]; sodium arsenite [PMID 25697676, 34032870]; sunitinib [PMID 31533062]; temozolomide [PMID 31758290]; tributyl phosphate [PMID 30966736]; triphenyl phosphate [PMID 30966736]; tris(2-butoxyethyl) phosphate [PMID 30966736]; troglitazone [PMID 12732648, 21515302, 27551952]; valproic acid [PMID 25979313, 29501571].
CPT2 is in a complex with RORA.